Text mining of the figure suggests these Homo sapiens genes: CLU, BAX, XRCC6, CASP1, CASP2, CASP4, CASP5, CASP6, CASP8, CASP9, CASP10, CASP12, CASP14, CASP3, CASP7

Caption: The biogenesis of mature, secreted clusterin involves the traditional secretory pathway common to other secreted proteins. CLU is transcribed into the mRNA NM_001831.3, containing exons 1–9. Within exon 2 is a 22-amino acid signal peptide that targets the preproprotein (NP_001822.3) to the endoplasmic reticulum (ER) and the Golgi apparatus. This immature preproprotein undergoes a series of modifications including phosphorylation, cleavage, and extensive glycosylation. Finally, mature secreted clusterin (sCLU) is produced and secreted from cells. Although traditionally referred to as a secreted protein, a number of reports have shown the existence of clusterin inside the cell, referred to as intracellular clusterin. In comparison to secreted clusterin, which has a well described biogenesis, the origin and production of intracellular clusterin is much less clear. Although originally believed that intracellular clusterin arose from a distinct CLU mRNA transcript to sCLU, it is now extensively believed that these two proteins share the common mRNA transcript NM_001831.3 and that intracellular clusterin may exist due to altered localization of secreted clusterin. Stress may impair a cell’s ability to secrete sCLU, resulting in its localization within the cell. Alternatively, sCLU may not undergo canonical biogenesis, resulting in incomplete glycosylation and/or cleavage, and this may lead immature sCLU to escape the secretory pathway and remain inside the cell. Additionally, secreted clusterin may be taken into cells by uptake mechanisms resulting in the presence of mature, glycosylated sCLU within the cell. Alternative theories suggest that CLU mRNA may undergo stress-induced alternative splicing and non-canonical translation to produce a truncated, non-glycosylated clusterin protein that lacks exon 2 and therefore does not become secreted, but instead accumulates within the cell. Research from oncology indicates a pro-survival function of secreted clusterin and a pro-apoptotic function of intracellular clusterin. Secreted clusterin interacts with the BAX-Ku70 complex, stabilizing it thereby inhibiting the translocation of BAX to the mitochondria where it would promote apoptotic pathways. In contrast, intracellular clusterin competes with BAX for binding with Ku70 and thereby inhibiting their complex formation, resulting in increased free BAX that can translocate to the mitochondria. Secreted clusterin is also thought to interact with Bcl-xl proteins promoting its anti-apoptotic function, whereas intracellular clusterin interacts with this same protein to reduce its anti-apoptotic function. Intracellular clusterin has also been shown to interact with DNA-PK complexes and thereby inhibit DNA repair, resulting in DNA damage and cell stress and death. This figure was produced using icons in the icon library of the Reactome database that are free for download and modification: (https://reactome.org/icon-lib) Accessed August 28, 2018; ().
Paper: Clusterin in Alzheimer’s Disease: Mechanisms, Genetics, and Lessons From Other Pathologies. Evangeline M. Foster, et al. Front Neurosci. 2019;13:164. PMC6403191, F2
Pathway figure: Biogenesis of mature, secreted clusterin involves the traditional secretory pathway common to other secreted proteins
